Reaction: L-erythrulose 1-phosphate = D-erythrulose 4-phosphate
Mass and charge balanced.
Compounds:
- L-erythrulose 1-phosphate (MNXM4635; chebi:58002), C4H7O7P, charge -2, SMILES O=C(COP(=O)([O-])[O-])[C@@H](O)CO
- D-erythrulose 4-phosphate (MNXM48433; chebi:90796), C4H7O7P, charge -2, SMILES O=C(CO)[C@H](O)COP(=O)([O-])[O-]

The same reaction in each source database:
- KEGG: Erythrulose 1-phosphate <=> D-Erythrulose 4-phosphate
- MetaCyc: L-erythrulose 1-phosphate <=> D-erythrulose 4-phosphate
- Rhea: L-erythrulose 1-phosphate = D-erythrulose 4-phosphate
- ModelSEED: Erythrulose 1-phosphate = D-Erythrulose 4-phosphate
- VMH: L-Erythrulose 1-phosphate => D-Erythrulose 4-phosphate

Names: L-erythrulose-1-phosphate isomerase
EC numbers: 5.3.1.33 (L-erythrulose-1-phosphate isomerase)
Source identifiers: KEGG R11332, MetaCyc RXN-17772, Rhea 49588, ModelSEED rxn45386, VMH ERYTH1PLE
MetaNetX MNXR114629
